MNXR116481: RXN-10707.c

Reaction: trans-2-Enoyl-OPC4-CoA (MNXM1363918) + H2O2 (MNXM732620) = O2 (MNXM735438) + OPC4-CoA (MNXM738494)
Mass and charge balanced.
Compounds:
- trans-2-Enoyl-OPC4-CoA (MNXM1363918; keggC:C16336), C35H54N7O18P3S, charge 0, SMILES CC/C=C\C[C@@H]1C(=O)CC[C@@H]1C/C=C/C(=O)SCCNC(=O)CCNC(=O)[C@H](O)C(C)(C)COP(=O)(O)OP(=O)(O)OC[C@H]1O[C@@H](N2C=NC3=C2N=CN=C3N)[C@H](O)[C@@H]1OP(=O)(O)O
- H2O2 (MNXM732620; chebi:16240), H2O2, charge 0, SMILES [H]OO[H]
- O2 (MNXM735438; chebi:15379), O2, charge 0, SMILES O=O
- OPC4-CoA (MNXM738494; keggC:C16335), C35H56N7O18P3S, charge 0, SMILES CC/C=C\C[C@@H]1C(=O)CC[C@@H]1CCCC(=O)SCCNC(=O)CCNC(=O)[C@H](O)C(C)(C)COP(=O)(O)OP(=O)(O)OC[C@H]1O[C@@H](N2C=NC3=C2N=CN=C3N)[C@H](O)[C@@H]1OP(=O)(O)O
EC numbers: 1.3.3.6 (acyl-CoA oxidase)

The same reaction in each source database:
- MetaCyc RXN-10707: 3-oxo-2-(cis-2'-pentenyl)-cyclopentane-1-butanoyl-CoA + dioxygen => 3-oxo-2-(cis-2'-pentenyl)-cyclopentane-1-(E-buta-2-enoyl)-CoA + hydrogen peroxide
- ModelSEED rxn21071 (RXN-10707.c; RXN0A-10707): O2 + OPC4-CoA = H2O2 + OPC4-trans-2-enoyl-CoA
- ModelSEED rxn21072 (RXN-10707.x; RXN0A-10707): O2 + OPC4-CoA = H2O2 + OPC4-trans-2-enoyl-CoA
- ModelSEED rxn32984 (RXN0A-10707; rxn1452_m): O2 + OPC4-CoA = H2O2 + OPC4-trans-2-enoyl-CoA
- ModelSEED rxn38304 (RXN-10707.n; RXN0A-10707): O2 + OPC4-CoA = H2O2 + OPC4-trans-2-enoyl-CoA
